Organism: Thermoplasma volcanium (strain ATCC 51530 / DSM 4299 / JCM 9571 / NBRC 15438 / GSS1)

Sub-pathway: UDP from UMP (UMPK route)
Step 1 of 1: Uridylate kinase, gene pyrH (TV0585), UniProt Q97B72, EC 2.7.4.22
  UMP + ATP = UDP + ADP [RHEA:24400]
  Regulation: Inhibited by UTP.
  Location: Cytoplasm
  Function: Catalyzes the reversible phosphorylation of UMP to UDP.
  Evidence for the pathway: by sequence model

Sub-pathway: CTP from UDP
Step 2 of 2: CTP synthase, gene pyrG (TV0033), UniProt Q97CR8, EC 6.3.4.2
  UTP + L-glutamine + ATP + H2O = CTP + L-glutamate + ADP + phosphate + 2 H(+) [RHEA:26426]
  L-glutamine + H2O = L-glutamate + NH4(+) [RHEA:15889]
  UTP + NH4(+) + ATP = CTP + ADP + phosphate + 2 H(+) [RHEA:16597]
  Regulation: Allosterically activated by GTP, when glutamine is the substrate; GTP has no effect on the reaction when ammonia is the substrate. The allosteric effector GTP functions by stabilizing the protein conformation that binds the tetrahedral intermediate(s) formed during glutamine hydrolysis. Inhibited by the product CTP, via allosteric rather than competitive inhibition.
  Evidence for the pathway: by sequence model

Pathway: CTP biosynthesis via de novo pathway (pyrimidine metabolism) in Thermoplasma volcanium (strain ATCC 51530 / DSM 4299 / JCM 9571 / NBRC 15438 / GSS1).
